BioModels MODEL3632127506: Jablonsky2008_kinetic_model_of_dimeric_PSII (part 2 of 15)

Publication: PMID 18845578

This is a kinetic model of the dimeric photosystem II (PSII).
The model has partially based on the earlier model used for simulation of the flash-induced period-four damped oscillation of oxygen evolution and chlorophyll fluorescence (Jablonsky J and Lazar D (2008) Biophys J, 94: 2725-2736 pubmedID: 18178650 ). For short description of reactions and initial concentrations, see the notes in the model file. For explanation of the value of the rate constants, see: Lazar D (2003) J. theor. Biol. 220:469-503 pubmedID: 12623282 ; Jablonsky J and Lazar D, 2008 Biophys J, 94: 2725-2736 pubmedID: 18178650 and Jablonsky, Susila and Lazar, 2008, DOI: 10.1093/bioinformatics/btn530 pubmedID: 18845578 ).
In this model the hypothetic cooperation in the water splitting is considered as the cross-backward-oxidation of the P680 (in the PSII which is already in the S2-state) by [YZoxS1] (in the PSII in which the S1-S2 transition is not finished). The cooperation (between compartment1 = 1st PSII and compartment2 = 2nd PSII) is the best explanation of the second turnover of PSII induced by short flashes which is available now. We concluded that the double turnover of the PSII induced by short flashes is caused either by the cooperation in the water splitting or our knowledge of the main pathway of the electron transport through the PSII is incomplete and besides D1-Y161, other cofactor which enables oxidation of the special chlorophyll pair (P680), e.g., L-Y34, must be considered.
The oxygen signal in the model is defined as a maximum of the sum of concentrations of the model forms in the iS3Yp-state (handled in MATLAB). This version of model cannot be used for simulation of the chlorophyll fluorescence because for simplicity the reactions behind the loss of excited state are not considered.
The meaning of the particular letters in the model is as follows: P – P680 (special chlorophyll pair), H – pheophytin, A – QA (the first quinone electron acceptor), B – QB (the second quinone electron acceptor), PQ – oxidized plastoquinone molecules in the PQ pool, PQH – reduced and protonated PQ molecules in the PQ pool, Y/Yp – reduced/oxidized state of tyrosine 161-D1, YD/YDox – reduced/oxidized state of tyrosine 160-D2, Sn (n = 0, 1, 2, 3) – the S-states of oxygen evolving complex (OEC), iSn (n = 0, 1, 2, 3) – the intermediate S-states of OEC.
All reactions describing electron transport through PSII entered into the model are assumed to be first order reactions with respect to one reactant and are defined as mass action reactions. Cooperation between photosystem II within dimer in the water splitting is described by the second order kinetics. This approach shows that the second order kinetics used for description of oxidation of the tyrosine D1-Y161 in the multi-units PSII model can be in this case justified.
two compartments => two photosystems II connected by cooperation in the water splitting
initial conditions:
S1=100%,
YDox=89%
PHABm = 0.25
PHAB = 0.75
list of reactions (compartments 1 and 2):
R1-R144 ... excitation
R145- R180... charge separation_open
R181- R216... charge separation_closed
R217-R324 ... charge stabilisation
R325-R360 ... recombination PpHm (P680+pheophytin-)
R361-R396... recombination PpAm (P680+QA-)
R397-R399 ... recombination S2Am (S2-state of OEC and QA-)
R400-R471 ... electron transfer from QA to QB
R472-R543 ... electron transfer from QA to QB-
R544-R687 ... exchange of double reduced QB by free plastoquinone molecule from the PQ pool
R688 ... Ox/red PQ and PQH
R689-R700 ... reduction of Pp by Yz in S0
R701-R712 ... reduction of Pp by Yz in S1
R713-R724 ... reduction of Pp by Yz in S2
R725-R736 ... reduction of Pp by Yz in S3
R737-R784 ... formation of the intermediated S-states iS0,1,2, 3
R785-R832 ... electron donation from OEC to YZox during the S0->S1, S1->S2, S2->S3, S3->S0 transitions (Kok cycle)
R833-R850 ... YD oxidation by S3/S2 state of OEC; YDox reduction by S0 state of OEC
R1701-R1750 ... cooperation between 1st and 2nd PSII

- S1YPHAmBm_1_2 [compartment_1_2]: initial 0
- S1YPeHAmBm_1_2 [compartment_1_2]: initial 0
- S1YpPHAmBm_1_2 [compartment_1_2]: initial 0
- S1YpPeHAmBm_1_2 [compartment_1_2]: initial 0
- iS1YpPHAmBm_1_2 [compartment_1_2]: initial 0
- iS1YpPeHAmBm_1_2 [compartment_1_2]: initial 0
- S2YPHAmBm_1_2 [compartment_1_2]: initial 0
- S2YPeHAmBm_1_2 [compartment_1_2]: initial 0
- S2YpPHAmBm_1_2 [compartment_1_2]: initial 0
- S2YpPeHAmBm_1_2 [compartment_1_2]: initial 0
- iS2YpPHAmBm_1_2 [compartment_1_2]: initial 0
- iS2YpPeHAmBm_1_2 [compartment_1_2]: initial 0
- S3YPHAmBm_1_2 [compartment_1_2]: initial 0
- S3YPeHAmBm_1_2 [compartment_1_2]: initial 0
- S3YpPHAmBm_1_2 [compartment_1_2]: initial 0
- S3YpPeHAmBm_1_2 [compartment_1_2]: initial 0
- iS3YpPHAmBm_1_2 [compartment_1_2]: initial 0
- iS3YpPeHAmBm_1_2 [compartment_1_2]: initial 0
- S0YPHABmm_1_2 [compartment_1_2]: initial 0
- S0YPeHABmm_1_2 [compartment_1_2]: initial 0
- S0YpPHABmm_1_2 [compartment_1_2]: initial 0
- S0YpPeHABmm_1_2 [compartment_1_2]: initial 0
- iS0YpPHABmm_1_2 [compartment_1_2]: initial 0
- iS0YpPeHABmm_1_2 [compartment_1_2]: initial 0
- S1YPHABmm_1_2 [compartment_1_2]: initial 0
- S1YPeHABmm_1_2 [compartment_1_2]: initial 0
- S1YpPHABmm_1_2 [compartment_1_2]: initial 0
- S1YpPeHABmm_1_2 [compartment_1_2]: initial 0
- iS1YpPHABmm_1_2 [compartment_1_2]: initial 0
- iS1YpPeHABmm_1_2 [compartment_1_2]: initial 0
- S2YPHABmm_1_2 [compartment_1_2]: initial 0
- S2YPeHABmm_1_2 [compartment_1_2]: initial 0
- S2YpPHABmm_1_2 [compartment_1_2]: initial 0
- S2YpPeHABmm_1_2 [compartment_1_2]: initial 0
- iS2YpPHABmm_1_2 [compartment_1_2]: initial 0
- iS2YpPeHABmm_1_2 [compartment_1_2]: initial 0
- S3YPHABmm_1_2 [compartment_1_2]: initial 0
- S3YPeHABmm_1_2 [compartment_1_2]: initial 0
- S3YpPHABmm_1_2 [compartment_1_2]: initial 0
- S3YpPeHABmm_1_2 [compartment_1_2]: initial 0
- iS3YpPHABmm_1_2 [compartment_1_2]: initial 0
- iS3YpPeHABmm_1_2 [compartment_1_2]: initial 0
- S0YPHmAmBm_1_2 [compartment_1_2]: initial 0
- S0YPeHmAmBm_1_2 [compartment_1_2]: initial 0
- S0YpPHmAmBm_1_2 [compartment_1_2]: initial 0
- S0YpPeHmAmBm_1_2 [compartment_1_2]: initial 0
- iS0YpPHmAmBm_1_2 [compartment_1_2]: initial 0
- iS0YpPeHmAmBm_1_2 [compartment_1_2]: initial 0
- S1YPHmAmBm_1_2 [compartment_1_2]: initial 0
- S1YPeHmAmBm_1_2 [compartment_1_2]: initial 0
- S1YpPHmAmBm_1_2 [compartment_1_2]: initial 0
- S1YpPeHmAmBm_1_2 [compartment_1_2]: initial 0
- iS1YpPHmAmBm_1_2 [compartment_1_2]: initial 0
- iS1YpPeHmAmBm_1_2 [compartment_1_2]: initial 0
- S2YPHmAmBm_1_2 [compartment_1_2]: initial 0
- S2YPeHmAmBm_1_2 [compartment_1_2]: initial 0
- S2YpPHmAmBm_1_2 [compartment_1_2]: initial 0
- S2YpPeHmAmBm_1_2 [compartment_1_2]: initial 0
- iS2YpPHmAmBm_1_2 [compartment_1_2]: initial 0
- iS2YpPeHmAmBm_1_2 [compartment_1_2]: initial 0
- S3YPHmAmBm_1_2 [compartment_1_2]: initial 0
- S3YPeHmAmBm_1_2 [compartment_1_2]: initial 0
- S3YpPHmAmBm_1_2 [compartment_1_2]: initial 0
- S3YpPeHmAmBm_1_2 [compartment_1_2]: initial 0
- iS3YpPHmAmBm_1_2 [compartment_1_2]: initial 0
- iS3YpPeHmAmBm_1_2 [compartment_1_2]: initial 0
- S0YPHmABmm_1_2 [compartment_1_2]: initial 0
- S0YPeHmABmm_1_2 [compartment_1_2]: initial 0
- S0YpPHmABmm_1_2 [compartment_1_2]: initial 0
- S0YpPeHmABmm_1_2 [compartment_1_2]: initial 0
- iS0YpPHmABmm_1_2 [compartment_1_2]: initial 0
- iS0YpPeHmABmm_1_2 [compartment_1_2]: initial 0
- S1YPHmABmm_1_2 [compartment_1_2]: initial 0
- S1YPeHmABmm_1_2 [compartment_1_2]: initial 0
- S1YpPHmABmm_1_2 [compartment_1_2]: initial 0
- S1YpPeHmABmm_1_2 [compartment_1_2]: initial 0
- iS1YpPHmABmm_1_2 [compartment_1_2]: initial 0
- iS1YpPeHmABmm_1_2 [compartment_1_2]: initial 0
- S2YPHmABmm_1_2 [compartment_1_2]: initial 0
- S2YPeHmABmm_1_2 [compartment_1_2]: initial 0
- S2YpPHmABmm_1_2 [compartment_1_2]: initial 0
- S2YpPeHmABmm_1_2 [compartment_1_2]: initial 0
- iS2YpPHmABmm_1_2 [compartment_1_2]: initial 0
- iS2YpPeHmABmm_1_2 [compartment_1_2]: initial 0
- S3YPHmABmm_1_2 [compartment_1_2]: initial 0
- S3YPeHmABmm_1_2 [compartment_1_2]: initial 0
- S3YpPHmABmm_1_2 [compartment_1_2]: initial 0
- S3YpPeHmABmm_1_2 [compartment_1_2]: initial 0
- iS3YpPHmABmm_1_2 [compartment_1_2]: initial 0
- iS3YpPeHmABmm_1_2 [compartment_1_2]: initial 0
- S0YPHAmBmm_1_2 [compartment_1_2]: initial 0
- S0YPeHAmBmm_1_2 [compartment_1_2]: initial 0
- S0YpPHAmBmm_1_2 [compartment_1_2]: initial 0
- S0YpPeHAmBmm_1_2 [compartment_1_2]: initial 0
- iS0YpPHAmBmm_1_2 [compartment_1_2]: initial 0
- iS0YpPeHAmBmm_1_2 [compartment_1_2]: initial 0
- S1YPHAmBmm_1_2 [compartment_1_2]: initial 0
- S1YPeHAmBmm_1_2 [compartment_1_2]: initial 0
- S1YpPHAmBmm_1_2 [compartment_1_2]: initial 0
- S1YpPeHAmBmm_1_2 [compartment_1_2]: initial 0
- iS1YpPHAmBmm_1_2 [compartment_1_2]: initial 0
- iS1YpPeHAmBmm_1_2 [compartment_1_2]: initial 0
- S2YPHAmBmm_1_2 [compartment_1_2]: initial 0
- S2YPeHAmBmm_1_2 [compartment_1_2]: initial 0
- S2YpPHAmBmm_1_2 [compartment_1_2]: initial 0
- S2YpPeHAmBmm_1_2 [compartment_1_2]: initial 0
- iS2YpPHAmBmm_1_2 [compartment_1_2]: initial 0
- iS2YpPeHAmBmm_1_2 [compartment_1_2]: initial 0
- S3YPHAmBmm_1_2 [compartment_1_2]: initial 0
- S3YPeHAmBmm_1_2 [compartment_1_2]: initial 0
- S3YpPHAmBmm_1_2 [compartment_1_2]: initial 0
- S3YpPeHAmBmm_1_2 [compartment_1_2]: initial 0
- iS3YpPHAmBmm_1_2 [compartment_1_2]: initial 0
- iS3YpPeHAmBmm_1_2 [compartment_1_2]: initial 0
- S0YPHmAmBmm_1_2 [compartment_1_2]: initial 0
- S0YPeHmAmBmm_1_2 [compartment_1_2]: initial 0
- S0YpPHmAmBmm_1_2 [compartment_1_2]: initial 0
- S0YpPeHmAmBmm_1_2 [compartment_1_2]: initial 0
- iS0YpPHmAmBmm_1_2 [compartment_1_2]: initial 0
- iS0YpPeHmAmBmm_1_2 [compartment_1_2]: initial 0
- S1YPHmAmBmm_1_2 [compartment_1_2]: initial 0
- S1YPeHmAmBmm_1_2 [compartment_1_2]: initial 0
- S1YpPHmAmBmm_1_2 [compartment_1_2]: initial 0
- S1YpPeHmAmBmm_1_2 [compartment_1_2]: initial 0
- iS1YpPHmAmBmm_1_2 [compartment_1_2]: initial 0
- iS1YpPeHmAmBmm_1_2 [compartment_1_2]: initial 0
- S2YPHmAmBmm_1_2 [compartment_1_2]: initial 0
- S2YPeHmAmBmm_1_2 [compartment_1_2]: initial 0
- S2YpPHmAmBmm_1_2 [compartment_1_2]: initial 0
- S2YpPeHmAmBmm_1_2 [compartment_1_2]: initial 0
- iS2YpPHmAmBmm_1_2 [compartment_1_2]: initial 0
- iS2YpPeHmAmBmm_1_2 [compartment_1_2]: initial 0
- S3YPHmAmBmm_1_2 [compartment_1_2]: initial 0
- S3YPeHmAmBmm_1_2 [compartment_1_2]: initial 0
- S3YpPHmAmBmm_1_2 [compartment_1_2]: initial 0
- S3YpPeHmAmBmm_1_2 [compartment_1_2]: initial 0
- iS3YpPHmAmBmm_1_2 [compartment_1_2]: initial 0
- iS3YpPeHmAmBmm_1_2 [compartment_1_2]: initial 0
- S0YPHABm_1_2 [compartment_1_2]: initial 0
- S0YPeHABm_1_2 [compartment_1_2]: initial 0
- S0YpPHABm_1_2 [compartment_1_2]: initial 0
- S0YpPeHABm_1_2 [compartment_1_2]: initial 0
- iS0YpPHABm_1_2 [compartment_1_2]: initial 0
- iS0YpPeHABm_1_2 [compartment_1_2]: initial 0
- S1YPHABm_1_2 [compartment_1_2]: initial 0.25
- S1YPeHABm_1_2 [compartment_1_2]: initial 0
- S1YpPHABm_1_2 [compartment_1_2]: initial 0
- S1YpPeHABm_1_2 [compartment_1_2]: initial 0
- iS1YpPHABm_1_2 [compartment_1_2]: initial 0
- iS1YpPeHABm_1_2 [compartment_1_2]: initial 0
- S2YPHABm_1_2 [compartment_1_2]: initial 0
- S2YPeHABm_1_2 [compartment_1_2]: initial 0
- S2YpPHABm_1_2 [compartment_1_2]: initial 0
- S2YpPeHABm_1_2 [compartment_1_2]: initial 0
- iS2YpPHABm_1_2 [compartment_1_2]: initial 0
- iS2YpPeHABm_1_2 [compartment_1_2]: initial 0
- S3YPHABm_1_2 [compartment_1_2]: initial 0
- S3YPeHABm_1_2 [compartment_1_2]: initial 0
- S3YpPHABm_1_2 [compartment_1_2]: initial 0
- S3YpPeHABm_1_2 [compartment_1_2]: initial 0
- iS3YpPHABm_1_2 [compartment_1_2]: initial 0
- iS3YpPeHABm_1_2 [compartment_1_2]: initial 0
- S0YPpHmAB_1_2 [compartment_1_2]: initial 0
- S0YpPpHmAB_1_2 [compartment_1_2]: initial 0
- iS0YpPpHmAB_1_2 [compartment_1_2]: initial 0
- S1YPpHmAB_1_2 [compartment_1_2]: initial 0
- S1YpPpHmAB_1_2 [compartment_1_2]: initial 0
- iS1YpPpHmAB_1_2 [compartment_1_2]: initial 0
- S2YPpHmAB_1_2 [compartment_1_2]: initial 0
- S2YpPpHmAB_1_2 [compartment_1_2]: initial 0
- iS2YpPpHmAB_1_2 [compartment_1_2]: initial 0
- S3YPpHmAB_1_2 [compartment_1_2]: initial 0
- S3YpPpHmAB_1_2 [compartment_1_2]: initial 0
- iS3YpPpHmAB_1_2 [compartment_1_2]: initial 0
- S0YPpHmABm_1_2 [compartment_1_2]: initial 0
- S0YpPpHmABm_1_2 [compartment_1_2]: initial 0
- iS0YpPpHmABm_1_2 [compartment_1_2]: initial 0
- S1YPpHmABm_1_2 [compartment_1_2]: initial 0
- S1YpPpHmABm_1_2 [compartment_1_2]: initial 0
- iS1YpPpHmABm_1_2 [compartment_1_2]: initial 0
- S2YPpHmABm_1_2 [compartment_1_2]: initial 0
- S2YpPpHmABm_1_2 [compartment_1_2]: initial 0
- iS2YpPpHmABm_1_2 [compartment_1_2]: initial 0
- S3YPpHmABm_1_2 [compartment_1_2]: initial 0
- S3YpPpHmABm_1_2 [compartment_1_2]: initial 0
- iS3YpPpHmABm_1_2 [compartment_1_2]: initial 0
- S0YPpHmABmm_1_2 [compartment_1_2]: initial 0
- S0YpPpHmABmm_1_2 [compartment_1_2]: initial 0
- iS0YpPpHmABmm_1_2 [compartment_1_2]: initial 0
- S1YPpHmABmm_1_2 [compartment_1_2]: initial 0
- S1YpPpHmABmm_1_2 [compartment_1_2]: initial 0
- iS1YpPpHmABmm_1_2 [compartment_1_2]: initial 0
- S2YPpHmABmm_1_2 [compartment_1_2]: initial 0
- S2YpPpHmABmm_1_2 [compartment_1_2]: initial 0
- iS2YpPpHmABmm_1_2 [compartment_1_2]: initial 0
- S3YPpHmABmm_1_2 [compartment_1_2]: initial 0
- S3YpPpHmABmm_1_2 [compartment_1_2]: initial 0
- iS3YpPpHmABmm_1_2 [compartment_1_2]: initial 0
- S0YPpHmAmB_1_2 [compartment_1_2]: initial 0
- S0YpPpHmAmB_1_2 [compartment_1_2]: initial 0
- iS0YpPpHmAmB_1_2 [compartment_1_2]: initial 0
- S1YPpHmAmB_1_2 [compartment_1_2]: initial 0
- S1YpPpHmAmB_1_2 [compartment_1_2]: initial 0
- iS1YpPpHmAmB_1_2 [compartment_1_2]: initial 0
- S2YPpHmAmB_1_2 [compartment_1_2]: initial 0
- S2YpPpHmAmB_1_2 [compartment_1_2]: initial 0
- iS2YpPpHmAmB_1_2 [compartment_1_2]: initial 0
- S3YPpHmAmB_1_2 [compartment_1_2]: initial 0
- S3YpPpHmAmB_1_2 [compartment_1_2]: initial 0
- iS3YpPpHmAmB_1_2 [compartment_1_2]: initial 0
- S0YPpHmAmBm_1_2 [compartment_1_2]: initial 0
- S0YpPpHmAmBm_1_2 [compartment_1_2]: initial 0
- iS0YpPpHmAmBm_1_2 [compartment_1_2]: initial 0
- S1YPpHmAmBm_1_2 [compartment_1_2]: initial 0
- S1YpPpHmAmBm_1_2 [compartment_1_2]: initial 0
- iS1YpPpHmAmBm_1_2 [compartment_1_2]: initial 0
- S2YPpHmAmBm_1_2 [compartment_1_2]: initial 0
- S2YpPpHmAmBm_1_2 [compartment_1_2]: initial 0
- iS2YpPpHmAmBm_1_2 [compartment_1_2]: initial 0
- S3YPpHmAmBm_1_2 [compartment_1_2]: initial 0
- S3YpPpHmAmBm_1_2 [compartment_1_2]: initial 0
- iS3YpPpHmAmBm_1_2 [compartment_1_2]: initial 0
- S0YPpHmAmBmm_1_2 [compartment_1_2]: initial 0
- S0YpPpHmAmBmm_1_2 [compartment_1_2]: initial 0
- iS0YpPpHmAmBmm_1_2 [compartment_1_2]: initial 0
- S1YPpHmAmBmm_1_2 [compartment_1_2]: initial 0
- S1YpPpHmAmBmm_1_2 [compartment_1_2]: initial 0
- iS1YpPpHmAmBmm_1_2 [compartment_1_2]: initial 0
- S2YPpHmAmBmm_1_2 [compartment_1_2]: initial 0
- S2YpPpHmAmBmm_1_2 [compartment_1_2]: initial 0
- iS2YpPpHmAmBmm_1_2 [compartment_1_2]: initial 0
- S3YPpHmAmBmm_1_2 [compartment_1_2]: initial 0
- S3YpPpHmAmBmm_1_2 [compartment_1_2]: initial 0
- iS3YpPpHmAmBmm_1_2 [compartment_1_2]: initial 0
- S0YPpHAmB_1_2 [compartment_1_2]: initial 0
- S0YpPpHAmB_1_2 [compartment_1_2]: initial 0
- iS0YpPpHAmB_1_2 [compartment_1_2]: initial 0
- S1YPpHAmB_1_2 [compartment_1_2]: initial 0
- S1YpPpHAmB_1_2 [compartment_1_2]: initial 0
- iS1YpPpHAmB_1_2 [compartment_1_2]: initial 0
- S2YPpHAmB_1_2 [compartment_1_2]: initial 0
- S2YpPpHAmB_1_2 [compartment_1_2]: initial 0
- iS2YpPpHAmB_1_2 [compartment_1_2]: initial 0
- S3YPpHAmB_1_2 [compartment_1_2]: initial 0
- S3YpPpHAmB_1_2 [compartment_1_2]: initial 0
- iS3YpPpHAmB_1_2 [compartment_1_2]: initial 0
- S0YPpHAmBm_1_2 [compartment_1_2]: initial 0
- S0YpPpHAmBm_1_2 [compartment_1_2]: initial 0
- iS0YpPpHAmBm_1_2 [compartment_1_2]: initial 0
- S1YPpHAmBm_1_2 [compartment_1_2]: initial 0
- S1YpPpHAmBm_1_2 [compartment_1_2]: initial 0
- iS1YpPpHAmBm_1_2 [compartment_1_2]: initial 0
- S2YPpHAmBm_1_2 [compartment_1_2]: initial 0
- S2YpPpHAmBm_1_2 [compartment_1_2]: initial 0
- iS2YpPpHAmBm_1_2 [compartment_1_2]: initial 0
- S3YPpHAmBm_1_2 [compartment_1_2]: initial 0
- S3YpPpHAmBm_1_2 [compartment_1_2]: initial 0
- iS3YpPpHAmBm_1_2 [compartment_1_2]: initial 0
- S0YPpHAmBmm_1_2 [compartment_1_2]: initial 0
- S0YpPpHAmBmm_1_2 [compartment_1_2]: initial 0
- iS0YpPpHAmBmm_1_2 [compartment_1_2]: initial 0
- S1YPpHAmBmm_1_2 [compartment_1_2]: initial 0
- S1YpPpHAmBmm_1_2 [compartment_1_2]: initial 0
- iS1YpPpHAmBmm_1_2 [compartment_1_2]: initial 0
- S2YPpHAmBmm_1_2 [compartment_1_2]: initial 0
- S2YpPpHAmBmm_1_2 [compartment_1_2]: initial 0
- iS2YpPpHAmBmm_1_2 [compartment_1_2]: initial 0
- S3YPpHAmBmm_1_2 [compartment_1_2]: initial 0
- S3YpPpHAmBmm_1_2 [compartment_1_2]: initial 0
- iS3YpPpHAmBmm_1_2 [compartment_1_2]: initial 0
- S0YPpHABm_1_2 [compartment_1_2]: initial 0
- S0YpPpHABm_1_2 [compartment_1_2]: initial 0
- iS0YpPpHABm_1_2 [compartment_1_2]: initial 0
- S1YPpHABm_1_2 [compartment_1_2]: initial 0
- S1YpPpHABm_1_2 [compartment_1_2]: initial 0
- iS1YpPpHABm_1_2 [compartment_1_2]: initial 0
- S2YPpHABm_1_2 [compartment_1_2]: initial 0
- S2YpPpHABm_1_2 [compartment_1_2]: initial 0
- iS2YpPpHABm_1_2 [compartment_1_2]: initial 0
- S3YPpHABm_1_2 [compartment_1_2]: initial 0
- S3YpPpHABm_1_2 [compartment_1_2]: initial 0
- iS3YpPpHABm_1_2 [compartment_1_2]: initial 0
- S0YPpHABmm_1_2 [compartment_1_2]: initial 0
- S0YpPpHABmm_1_2 [compartment_1_2]: initial 0
- iS0YpPpHABmm_1_2 [compartment_1_2]: initial 0
- S1YPpHABmm_1_2 [compartment_1_2]: initial 0
- S1YpPpHABmm_1_2 [compartment_1_2]: initial 0
- iS1YpPpHABmm_1_2 [compartment_1_2]: initial 0
- S2YPpHABmm_1_2 [compartment_1_2]: initial 0
- S2YpPpHABmm_1_2 [compartment_1_2]: initial 0
- iS2YpPpHABmm_1_2 [compartment_1_2]: initial 0
- S3YPpHABmm_1_2 [compartment_1_2]: initial 0
- S3YpPpHABmm_1_2 [compartment_1_2]: initial 0
- iS3YpPpHABmm_1_2 [compartment_1_2]: initial 0
- PQ_1_2 [compartment_1_2]: initial 3.5
- S0YPpHAB_1_2 [compartment_1_2]: initial 0
- PQH_1_2 [compartment_1_2]: initial 0
- S0YpPpHAB_1_2 [compartment_1_2]: initial 0
- iS0YpPpHAB_1_2 [compartment_1_2]: initial 0
- S1YPpHAB_1_2 [compartment_1_2]: initial 0
- S1YpPpHAB_1_2 [compartment_1_2]: initial 0
- iS1YpPpHAB_1_2 [compartment_1_2]: initial 0
- S2YPpHAB_1_2 [compartment_1_2]: initial 0
- S2YpPpHAB_1_2 [compartment_1_2]: initial 0
- iS2YpPpHAB_1_2 [compartment_1_2]: initial 0
- S3YPpHAB_1_2 [compartment_1_2]: initial 0
- S3YpPpHAB_1_2 [compartment_1_2]: initial 0
- iS3YpPpHAB_1_2 [compartment_1_2]: initial 0
- YD_1_2 [compartment_1_2]: initial 0.11
- YDox_1_2 [compartment_1_2]: initial 0.89

Reactions
1. R1_1_1: S0YPHAB_1_1 [compartment_1_1] <=> S0YPeHAB_1_1 [compartment_1_1]
   rate = k1_1 * S0YPHAB_1_1 - k2_1 * S0YPeHAB_1_1
   with k1_1 = 1.2e+06, k2_1 = 5e+08
2. R2_1_1: S0YpPHAB_1_1 [compartment_1_1] <=> S0YpPeHAB_1_1 [compartment_1_1]
   rate = k1_2 * S0YpPHAB_1_1 - k2_2 * S0YpPeHAB_1_1
   with k1_2 = 1.2e+06, k2_2 = 5e+08
3. R3_1_1: iS0YpPHAB_1_1 [compartment_1_1] <=> iS0YpPeHAB_1_1 [compartment_1_1]
   rate = k1_3 * iS0YpPHAB_1_1 - k2_3 * iS0YpPeHAB_1_1
   with k1_3 = 1.2e+06, k2_3 = 5e+08
4. R4_1_1: S1YPHAB_1_1 [compartment_1_1] <=> S1YPeHAB_1_1 [compartment_1_1]
   rate = k1_4 * S1YPHAB_1_1 - k2_4 * S1YPeHAB_1_1
   with k1_4 = 1.2e+06, k2_4 = 5e+08
5. R5_1_1: S1YpPHAB_1_1 [compartment_1_1] <=> S1YpPeHAB_1_1 [compartment_1_1]
   rate = k1_5 * S1YpPHAB_1_1 - k2_5 * S1YpPeHAB_1_1
   with k1_5 = 1.2e+06, k2_5 = 5e+08
6. R6_1_1: iS1YpPHAB_1_1 [compartment_1_1] <=> iS1YpPeHAB_1_1 [compartment_1_1]
   rate = k1_6 * iS1YpPHAB_1_1 - k2_6 * iS1YpPeHAB_1_1
   with k1_6 = 1.2e+06, k2_6 = 5e+08
7. R7_1_1: S2YPHAB_1_1 [compartment_1_1] <=> S2YPeHAB_1_1 [compartment_1_1]
   rate = k1_7 * S2YPHAB_1_1 - k2_7 * S2YPeHAB_1_1
   with k1_7 = 1.2e+06, k2_7 = 5e+08
8. R8_1_1: S2YpPHAB_1_1 [compartment_1_1] <=> S2YpPeHAB_1_1 [compartment_1_1]
   rate = k1_8 * S2YpPHAB_1_1 - k2_8 * S2YpPeHAB_1_1
   with k1_8 = 1.2e+06, k2_8 = 5e+08
9. R9_1_1: iS2YpPHAB_1_1 [compartment_1_1] <=> iS2YpPeHAB_1_1 [compartment_1_1]
   rate = k1_9 * iS2YpPHAB_1_1 - k2_9 * iS2YpPeHAB_1_1
   with k1_9 = 1.2e+06, k2_9 = 5e+08
10. R10_1_1: S3YPHAB_1_1 [compartment_1_1] <=> S3YPeHAB_1_1 [compartment_1_1]
   rate = k1_10 * S3YPHAB_1_1 - k2_10 * S3YPeHAB_1_1
   with k1_10 = 1.2e+06, k2_10 = 5e+08
11. R11_1_1: S3YpPHAB_1_1 [compartment_1_1] <=> S3YpPeHAB_1_1 [compartment_1_1]
   rate = k1_11 * S3YpPHAB_1_1 - k2_11 * S3YpPeHAB_1_1
   with k1_11 = 1.2e+06, k2_11 = 5e+08
12. R12_1_1: iS3YpPHAB_1_1 [compartment_1_1] <=> iS3YpPeHAB_1_1 [compartment_1_1]
   rate = k1_12 * iS3YpPHAB_1_1 - k2_12 * iS3YpPeHAB_1_1
   with k1_12 = 1.2e+06, k2_12 = 5e+08
13. R13_1_1: S0YPHmAB_1_1 [compartment_1_1] <=> S0YPeHmAB_1_1 [compartment_1_1]
   rate = k1_13 * S0YPHmAB_1_1 - k2_13 * S0YPeHmAB_1_1
   with k1_13 = 1.2e+06, k2_13 = 5e+08
14. R14_1_1: S0YpPHmAB_1_1 [compartment_1_1] <=> S0YpPeHmAB_1_1 [compartment_1_1]
   rate = k1_14 * S0YpPHmAB_1_1 - k2_14 * S0YpPeHmAB_1_1
   with k1_14 = 1.2e+06, k2_14 = 5e+08
15. R15_1_1: iS0YpPHmAB_1_1 [compartment_1_1] <=> iS0YpPeHmAB_1_1 [compartment_1_1]
   rate = k1_15 * iS0YpPHmAB_1_1 - k2_15 * iS0YpPeHmAB_1_1
   with k1_15 = 1.2e+06, k2_15 = 5e+08
16. R16_1_1: S1YPHmAB_1_1 [compartment_1_1] <=> S1YPeHmAB_1_1 [compartment_1_1]
   rate = k1_16 * S1YPHmAB_1_1 - k2_16 * S1YPeHmAB_1_1
   with k1_16 = 1.2e+06, k2_16 = 5e+08
17. R17_1_1: S1YpPHmAB_1_1 [compartment_1_1] <=> S1YpPeHmAB_1_1 [compartment_1_1]
   rate = k1_17 * S1YpPHmAB_1_1 - k2_17 * S1YpPeHmAB_1_1
   with k1_17 = 1.2e+06, k2_17 = 5e+08
18. R18_1_1: iS1YpPHmAB_1_1 [compartment_1_1] <=> iS1YpPeHmAB_1_1 [compartment_1_1]
   rate = k1_18 * iS1YpPHmAB_1_1 - k2_18 * iS1YpPeHmAB_1_1
   with k1_18 = 1.2e+06, k2_18 = 5e+08
19. R19_1_1: S2YPHmAB_1_1 [compartment_1_1] <=> S2YPeHmAB_1_1 [compartment_1_1]
   rate = k1_19 * S2YPHmAB_1_1 - k2_19 * S2YPeHmAB_1_1
   with k1_19 = 1.2e+06, k2_19 = 5e+08
20. R20_1_1: S2YpPHmAB_1_1 [compartment_1_1] <=> S2YpPeHmAB_1_1 [compartment_1_1]
   rate = k1_20 * S2YpPHmAB_1_1 - k2_20 * S2YpPeHmAB_1_1
   with k1_20 = 1.2e+06, k2_20 = 5e+08
21. R21_1_1: iS2YpPHmAB_1_1 [compartment_1_1] <=> iS2YpPeHmAB_1_1 [compartment_1_1]
   rate = k1_21 * iS2YpPHmAB_1_1 - k2_21 * iS2YpPeHmAB_1_1
   with k1_21 = 1.2e+06, k2_21 = 5e+08
22. R22_1_1: S3YPHmAB_1_1 [compartment_1_1] <=> S3YPeHmAB_1_1 [compartment_1_1]
   rate = k1_22 * S3YPHmAB_1_1 - k2_22 * S3YPeHmAB_1_1
   with k1_22 = 1.2e+06, k2_22 = 5e+08
23. R23_1_1: S3YpPHmAB_1_1 [compartment_1_1] <=> S3YpPeHmAB_1_1 [compartment_1_1]
   rate = k1_23 * S3YpPHmAB_1_1 - k2_23 * S3YpPeHmAB_1_1
   with k1_23 = 1.2e+06, k2_23 = 5e+08
24. R24_1_1: iS3YpPHmAB_1_1 [compartment_1_1] <=> iS3YpPeHmAB_1_1 [compartment_1_1]
   rate = k1_24 * iS3YpPHmAB_1_1 - k2_24 * iS3YpPeHmAB_1_1
   with k1_24 = 1.2e+06, k2_24 = 5e+08
25. R25_1_1: S0YPHAmB_1_1 [compartment_1_1] <=> S0YPeHAmB_1_1 [compartment_1_1]
   rate = k1_25 * S0YPHAmB_1_1 - k2_25 * S0YPeHAmB_1_1
   with k1_25 = 1.2e+06, k2_25 = 5e+08
26. R26_1_1: S0YpPHAmB_1_1 [compartment_1_1] <=> S0YpPeHAmB_1_1 [compartment_1_1]
   rate = k1_26 * S0YpPHAmB_1_1 - k2_26 * S0YpPeHAmB_1_1
   with k1_26 = 1.2e+06, k2_26 = 5e+08
27. R27_1_1: iS0YpPHAmB_1_1 [compartment_1_1] <=> iS0YpPeHAmB_1_1 [compartment_1_1]
   rate = k1_27 * iS0YpPHAmB_1_1 - k2_27 * iS0YpPeHAmB_1_1
   with k1_27 = 1.2e+06, k2_27 = 5e+08
28. R28_1_1: S1YPHAmB_1_1 [compartment_1_1] <=> S1YPeHAmB_1_1 [compartment_1_1]
   rate = k1_28 * S1YPHAmB_1_1 - k2_28 * S1YPeHAmB_1_1
   with k1_28 = 1.2e+06, k2_28 = 5e+08
29. R29_1_1: S1YpPHAmB_1_1 [compartment_1_1] <=> S1YpPeHAmB_1_1 [compartment_1_1]
   rate = k1_29 * S1YpPHAmB_1_1 - k2_29 * S1YpPeHAmB_1_1
   with k1_29 = 1.2e+06, k2_29 = 5e+08
30. R30_1_1: iS1YpPHAmB_1_1 [compartment_1_1] <=> iS1YpPeHAmB_1_1 [compartment_1_1]
   rate = k1_30 * iS1YpPHAmB_1_1 - k2_30 * iS1YpPeHAmB_1_1
   with k1_30 = 1.2e+06, k2_30 = 5e+08
31. R31_1_1: S2YPHAmB_1_1 [compartment_1_1] <=> S2YPeHAmB_1_1 [compartment_1_1]
   rate = k1_31 * S2YPHAmB_1_1 - k2_31 * S2YPeHAmB_1_1
   with k1_31 = 1.2e+06, k2_31 = 5e+08
32. R32_1_1: S2YpPHAmB_1_1 [compartment_1_1] <=> S2YpPeHAmB_1_1 [compartment_1_1]
   rate = k1_32 * S2YpPHAmB_1_1 - k2_32 * S2YpPeHAmB_1_1
   with k1_32 = 1.2e+06, k2_32 = 5e+08
33. R33_1_1: iS2YpPHAmB_1_1 [compartment_1_1] <=> iS2YpPeHAmB_1_1 [compartment_1_1]
   rate = k1_33 * iS2YpPHAmB_1_1 - k2_33 * iS2YpPeHAmB_1_1
   with k1_33 = 1.2e+06, k2_33 = 5e+08
34. R34_1_1: S3YPHAmB_1_1 [compartment_1_1] <=> S3YPeHAmB_1_1 [compartment_1_1]
   rate = k1_34 * S3YPHAmB_1_1 - k2_34 * S3YPeHAmB_1_1
   with k1_34 = 1.2e+06, k2_34 = 5e+08
35. R35_1_1: S3YpPHAmB_1_1 [compartment_1_1] <=> S3YpPeHAmB_1_1 [compartment_1_1]
   rate = k1_35 * S3YpPHAmB_1_1 - k2_35 * S3YpPeHAmB_1_1
   with k1_35 = 1.2e+06, k2_35 = 5e+08
36. R36_1_1: iS3YpPHAmB_1_1 [compartment_1_1] <=> iS3YpPeHAmB_1_1 [compartment_1_1]
   rate = k1_36 * iS3YpPHAmB_1_1 - k2_36 * iS3YpPeHAmB_1_1
   with k1_36 = 1.2e+06, k2_36 = 5e+08
37. R37_1_1: S0YPHmAmB_1_1 [compartment_1_1] <=> S0YPeHmAmB_1_1 [compartment_1_1]
   rate = k1_37 * S0YPHmAmB_1_1 - k2_37 * S0YPeHmAmB_1_1
   with k1_37 = 1.2e+06, k2_37 = 5e+08
38. R38_1_1: S0YpPHmAmB_1_1 [compartment_1_1] <=> S0YpPeHmAmB_1_1 [compartment_1_1]
   rate = k1_38 * S0YpPHmAmB_1_1 - k2_38 * S0YpPeHmAmB_1_1
   with k1_38 = 1.2e+06, k2_38 = 5e+08
39. R39_1_1: iS0YpPHmAmB_1_1 [compartment_1_1] <=> iS0YpPeHmAmB_1_1 [compartment_1_1]
   rate = k1_39 * iS0YpPHmAmB_1_1 - k2_39 * iS0YpPeHmAmB_1_1
   with k1_39 = 1.2e+06, k2_39 = 5e+08
40. R40_1_1: S1YPHmAmB_1_1 [compartment_1_1] <=> S1YPeHmAmB_1_1 [compartment_1_1]
   rate = k1_40 * S1YPHmAmB_1_1 - k2_40 * S1YPeHmAmB_1_1
   with k1_40 = 1.2e+06, k2_40 = 5e+08
41. R41_1_1: S1YpPHmAmB_1_1 [compartment_1_1] <=> S1YpPeHmAmB_1_1 [compartment_1_1]
   rate = k1_41 * S1YpPHmAmB_1_1 - k2_41 * S1YpPeHmAmB_1_1
   with k1_41 = 1.2e+06, k2_41 = 5e+08
42. R42_1_1: iS1YpPHmAmB_1_1 [compartment_1_1] <=> iS1YpPeHmAmB_1_1 [compartment_1_1]
   rate = k1_42 * iS1YpPHmAmB_1_1 - k2_42 * iS1YpPeHmAmB_1_1
   with k1_42 = 1.2e+06, k2_42 = 5e+08
43. R43_1_1: S2YPHmAmB_1_1 [compartment_1_1] <=> S2YPeHmAmB_1_1 [compartment_1_1]
   rate = k1_43 * S2YPHmAmB_1_1 - k2_43 * S2YPeHmAmB_1_1
   with k1_43 = 1.2e+06, k2_43 = 5e+08
44. R44_1_1: S2YpPHmAmB_1_1 [compartment_1_1] <=> S2YpPeHmAmB_1_1 [compartment_1_1]
   rate = k1_44 * S2YpPHmAmB_1_1 - k2_44 * S2YpPeHmAmB_1_1
   with k1_44 = 1.2e+06, k2_44 = 5e+08
45. R45_1_1: iS2YpPHmAmB_1_1 [compartment_1_1] <=> iS2YpPeHmAmB_1_1 [compartment_1_1]
   rate = k1_45 * iS2YpPHmAmB_1_1 - k2_45 * iS2YpPeHmAmB_1_1
   with k1_45 = 1.2e+06, k2_45 = 5e+08
46. R46_1_1: S3YPHmAmB_1_1 [compartment_1_1] <=> S3YPeHmAmB_1_1 [compartment_1_1]
   rate = k1_46 * S3YPHmAmB_1_1 - k2_46 * S3YPeHmAmB_1_1
   with k1_46 = 1.2e+06, k2_46 = 5e+08
47. R47_1_1: S3YpPHmAmB_1_1 [compartment_1_1] <=> S3YpPeHmAmB_1_1 [compartment_1_1]
   rate = k1_47 * S3YpPHmAmB_1_1 - k2_47 * S3YpPeHmAmB_1_1
   with k1_47 = 1.2e+06, k2_47 = 5e+08
48. R48_1_1: iS3YpPHmAmB_1_1 [compartment_1_1] <=> iS3YpPeHmAmB_1_1 [compartment_1_1]
   rate = k1_48 * iS3YpPHmAmB_1_1 - k2_48 * iS3YpPeHmAmB_1_1
   with k1_48 = 1.2e+06, k2_48 = 5e+08
49. R49_1_1: S0YPHmABm_1_1 [compartment_1_1] <=> S0YPeHmABm_1_1 [compartment_1_1]
   rate = k1_49 * S0YPHmABm_1_1 - k2_49 * S0YPeHmABm_1_1
   with k1_49 = 1.2e+06, k2_49 = 5e+08
50. R50_1_1: S0YpPHmABm_1_1 [compartment_1_1] <=> S0YpPeHmABm_1_1 [compartment_1_1]
   rate = k1_50 * S0YpPHmABm_1_1 - k2_50 * S0YpPeHmABm_1_1
   with k1_50 = 1.2e+06, k2_50 = 5e+08
51. R51_1_1: iS0YpPHmABm_1_1 [compartment_1_1] <=> iS0YpPeHmABm_1_1 [compartment_1_1]
   rate = k1_51 * iS0YpPHmABm_1_1 - k2_51 * iS0YpPeHmABm_1_1
   with k1_51 = 1.2e+06, k2_51 = 5e+08
52. R52_1_1: S1YPHmABm_1_1 [compartment_1_1] <=> S1YPeHmABm_1_1 [compartment_1_1]
   rate = k1_52 * S1YPHmABm_1_1 - k2_52 * S1YPeHmABm_1_1
   with k1_52 = 1.2e+06, k2_52 = 5e+08
53. R53_1_1: S1YpPHmABm_1_1 [compartment_1_1] <=> S1YpPeHmABm_1_1 [compartment_1_1]
   rate = k1_53 * S1YpPHmABm_1_1 - k2_53 * S1YpPeHmABm_1_1
   with k1_53 = 1.2e+06, k2_53 = 5e+08
54. R54_1_1: iS1YpPHmABm_1_1 [compartment_1_1] <=> iS1YpPeHmABm_1_1 [compartment_1_1]
   rate = k1_54 * iS1YpPHmABm_1_1 - k2_54 * iS1YpPeHmABm_1_1
   with k1_54 = 1.2e+06, k2_54 = 5e+08
55. R55_1_1: S2YPHmABm_1_1 [compartment_1_1] <=> S2YPeHmABm_1_1 [compartment_1_1]
   rate = k1_55 * S2YPHmABm_1_1 - k2_55 * S2YPeHmABm_1_1
   with k1_55 = 1.2e+06, k2_55 = 5e+08
56. R56_1_1: S2YpPHmABm_1_1 [compartment_1_1] <=> S2YpPeHmABm_1_1 [compartment_1_1]
   rate = k1_56 * S2YpPHmABm_1_1 - k2_56 * S2YpPeHmABm_1_1
   with k1_56 = 1.2e+06, k2_56 = 5e+08
57. R57_1_1: iS2YpPHmABm_1_1 [compartment_1_1] <=> iS2YpPeHmABm_1_1 [compartment_1_1]
   rate = k1_57 * iS2YpPHmABm_1_1 - k2_57 * iS2YpPeHmABm_1_1
   with k1_57 = 1.2e+06, k2_57 = 5e+08
58. R58_1_1: S3YPHmABm_1_1 [compartment_1_1] <=> S3YPeHmABm_1_1 [compartment_1_1]
   rate = k1_58 * S3YPHmABm_1_1 - k2_58 * S3YPeHmABm_1_1
   with k1_58 = 1.2e+06, k2_58 = 5e+08
59. R59_1_1: S3YpPHmABm_1_1 [compartment_1_1] <=> S3YpPeHmABm_1_1 [compartment_1_1]
   rate = k1_59 * S3YpPHmABm_1_1 - k2_59 * S3YpPeHmABm_1_1
   with k1_59 = 1.2e+06, k2_59 = 5e+08
60. R60_1_1: iS3YpPHmABm_1_1 [compartment_1_1] <=> iS3YpPeHmABm_1_1 [compartment_1_1]
   rate = k1_60 * iS3YpPHmABm_1_1 - k2_60 * iS3YpPeHmABm_1_1
   with k1_60 = 1.2e+06, k2_60 = 5e+08
61. R61_1_1: S0YPHAmBm_1_1 [compartment_1_1] <=> S0YPeHAmBm_1_1 [compartment_1_1]
   rate = k1_61 * S0YPHAmBm_1_1 - k2_61 * S0YPeHAmBm_1_1
   with k1_61 = 1.2e+06, k2_61 = 5e+08
62. R62_1_1: S0YpPHAmBm_1_1 [compartment_1_1] <=> S0YpPeHAmBm_1_1 [compartment_1_1]
   rate = k1_62 * S0YpPHAmBm_1_1 - k2_62 * S0YpPeHAmBm_1_1
   with k1_62 = 1.2e+06, k2_62 = 5e+08
63. R63_1_1: iS0YpPHAmBm_1_1 [compartment_1_1] <=> iS0YpPeHAmBm_1_1 [compartment_1_1]
   rate = k1_63 * iS0YpPHAmBm_1_1 - k2_63 * iS0YpPeHAmBm_1_1
   with k1_63 = 1.2e+06, k2_63 = 5e+08
64. R64_1_1: S1YPHAmBm_1_1 [compartment_1_1] <=> S1YPeHAmBm_1_1 [compartment_1_1]
   rate = k1_64 * S1YPHAmBm_1_1 - k2_64 * S1YPeHAmBm_1_1
   with k1_64 = 1.2e+06, k2_64 = 5e+08
65. R65_1_1: S1YpPHAmBm_1_1 [compartment_1_1] <=> S1YpPeHAmBm_1_1 [compartment_1_1]
   rate = k1_65 * S1YpPHAmBm_1_1 - k2_65 * S1YpPeHAmBm_1_1
   with k1_65 = 1.2e+06, k2_65 = 5e+08